A KEGG ortholog group

Pathways
  Two-component system (map02020)

Name of this ortholog: extracellular factor (EF) 3-hydroxypalmitic acid methyl ester biosynthesis protein
KEGG ortholog K19620
Symbol: phcB

Cross-references
  COG: COG2226

References
  Genin S and Denny TP. Pathogenomics of the Ralstonia solanacearum species complex. Annu Rev Phytopathol 50:67-89 (2012) PMID:22559068
